OR52I2 (olfactory receptor, family 52, subfamily I, member 2)
Signalling relations curated in SPIKE. Organism: Homo sapiens.

- Member of: Olfactory receptors-F52 (family)